Glutathione metabolism (SABIO-RK pathway)
Class: Metabolism of Other Amino Acids

1. Oxidized glutathione + Protein dithiol <-> 2 Reduced glutathione + Protein disulfide
2. NADP+ + beta-D-Glucose 6-phosphate <-> H+ + NADPH + 6-Phospho-D-glucono-1,5-lactone
   glucose-6-phosphate dehydrogenase (EC 1.1.1.49): Saccharomyces cerevisiae ZWF1 (P11412)
3. NADP+ + 6-Phospho-D-gluconate <-> H+ + NADPH + CO2 + D-Ribulose 5-phosphate
   phosphogluconate dehydrogenase (decarboxylating) (EC 1.1.1.44): Arthrospira platensis; Corynebacterium glutamicum A4QE39, Cgl1452 (Q8NQI2); Dicentrarchus labrax; Enterococcus faecalis gnd (Q836Q9); Escherichia coli; Geobacillus stearothermophilus; Gryllus firmus; Haemophilus influenzae gnd (P43774); Homo sapiens PGD (P52209); Klebsiella pneumoniae; Lactococcus lactis subsp. cremoris gnd (P96789); Moorella thermoacetica; Ovis aries PGD (P00349); Petroselinum crispum; Rattus norvegicus Q7TP11; Saccharomyces cerevisiae GND1 (P38720); Spinacia oleracea pgdP (Q94KU2); Synechocystis sp.; Thermotoga maritima; Trypanosoma brucei
   activators (+): Fructose 1,6-bisphosphate
   inhibitors (-): 3-Keto-2-deoxy-6-phospho-D-gluconate; ADP; AMP; ATP; Adenosine 2'-phosphate; Amikacin sulfate; Ampicillin; Cefepime; Cefotaxime; Ceftazidime; Chloramphenicol; Ciprofloxacin; D-Fructose 1,6-bisphosphate; D-Glyceraldehyde 3-phosphate; Fructose 1,6-bisphosphate; Gentamicin sulfate; Isepamicin sulfate; Levofloxacin; Netilmicin sulfate; Ofloxacin; Penicillin G; Teicoplanin
4. NADP+ + 6-Phospho-D-gluconate <-> H+ + NADPH + 6-Phospho-2-dehydro-D-gluconate
   phosphogluconate 2-dehydrogenase (EC 1.1.1.43): Burkholderia multivorans
   inhibitors (-): ATP
5. NADP+ + Isocitrate <-> H+ + NADPH + CO2 + 2-Oxoglutarate
   isocitrate dehydrogenase (NADP+) (EC 1.1.1.42): Acidithiobacillus thiooxidans; Archaeoglobus fulgidus icd (O29610), icd (P08200); Bacillus subtilis icd (P39126); Bifidobacterium longum; Bos taurus IDH1 (Q9XSG3); Escherichia coli icd (O29610), icd (P08200); Halobacterium volcanii icd (D4GU92); Homo sapiens IDH1 (O75874), IDH2 (P48735); Mycobacterium tuberculosis; Oryctolagus cuniculus IDH1 (G1SI20); Pisum sativum Q6R6M7; Plasmodium falciparum PF3D7_1345700 (Q8I6T2); Rattus norvegicus Idh2 (P56574); Rattus rattus Idh1 (P41562), Idh2 (P56574); Rhodomicrobium vannielii Rvan_1989 (E3I1D3); Saccharomyces cerevisiae IDP1 (P21954), IDP2 (P41939); Streptococcus suis; Streptomyces lividans; Sulfolobus solfataricus; Sus scrofa IDH2 (P33198); Teladorsagia circumcincta; Yarrowia lipolytica YALI0_F04095g (Q6C2Y4); Zea mays
   activators (+): Fab ID7; L-Aspartate; L-Glutamate; L-Glutamine; Magnesium chloride; Mg2+; Mn2+
   inhibitors (-): ATP; Adenosine 2',5'-bisphosphate; Ca2+; Citrate; Fab ID7; Fumarate; L-Glutamine; NAD+; NADH; Oxaloacetate; Reduced glutathione; Succinate; Tricarballylate; cis-Aconitate; trans-Aconitate
   cofactors: Cd2+; Co2+; Mg2+; Mn2+; Zn2+
6. L-Ornithine <-> CO2 + Putrescine
   ornithine decarboxylase (EC 4.1.1.17): Aquifex aeolicus speC (O66940); Bartonella henselae BH12730 (A0A0R4J8C9); Giardia lamblia GL50803_0094582 (A8BFD3); Homo sapiens ODC1 (P11926); Lactobacillus sp. odcI (P43099); Leishmania donovani P27116; Mammalia; Methanosarcina mazei MM_3185 (Q8PS97); Mus musculus Odc1 (P00860), P07805; Neurospora crassa spe-1 (P27121); Nicotiana glutinosa ODC (Q9FPK5); Nitrosomonas europaea speC (Q82VZ0); Panagrellus redivivus ODC (P49725); Paramecium bursaria chlorella virus 1 A207R (Q84527); Physarum polycephalum; Pseudomonas aeruginosa speC (Q9HVQ3); Rattus norvegicus Odc1 (P09057); Selenomonas ruminantium ldc (O50657); Thermotoga maritima TM_1873 (Q9X2I6); Trichomonas vaginalis; Trypanosoma brucei Odc1 (P00860), P07805; Trypanosoma brucei brucei P07805; Vibrio vulnificus A0A3Q0KZG4
   diaminobutyrate decarboxylase (EC 4.1.1.86): Vibrio cholerae
   arginine decarboxylase (EC 4.1.1.19): Rattus norvegicus
   activators (+): GTP
   inhibitors (-): D-Difluoromethylornithine; Difluoromethylornithine; Eflornithine; L-Difluoromethylornithine; alpha-Difluoromethyllysine; alpha-Hydrazino-ornithine; alpha-Methylornithine
   cofactors: N-Methyl-pyridoxal-5'-phosphate; Pyridoxal phosphate
7. 2 Reduced glutathione + Cystine <-> Oxidized glutathione + 2 Cysteine
8. 2 Reduced glutathione + Homocystine <-> Oxidized glutathione + 2 Homocysteine
9. 2 Reduced glutathione + Thiosulfate <-> Oxidized glutathione + Sulfide + Sulfite
10. Putrescine + S-Adenosylmethioninamine <-> 5'-Deoxy-5'-(methylthio)adenosine + Spermidine
   spermidine synthase (EC 2.5.1.16): Brassica rapa subsp. pekinensis; Homo sapiens; Mammalia; Pyrococcus furiosus speE (Q8U4G1); Thermotoga maritima speE (Q9WZC2)
11. Spermidine + S-Adenosylmethioninamine <-> 5'-Deoxy-5'-(methylthio)adenosine + Spermine
   spermine synthase (EC 2.5.1.22): Homo sapiens SMS (P52788); Mammalia
   thermospermine synthase (EC 2.5.1.79): Thermus thermophilus speE (Q5SK28)
12. Cadaverine + S-Adenosylmethioninamine <-> 5'-Deoxy-5'-(methylthio)adenosine + Aminopropylcadaverine
   N1-aminopropylagmatine synthase (EC 2.5.1.104): Pyrococcus furiosus speE (Q8U4G1)
13. 2 Reduced glutathione + Lipid hydroperoxide <-> 2 H2O + Oxidized glutathione + Lipid
14. Reduced glutathione + RX <-> HX + R-S-Glutathione
   glutathione transferase (EC 2.5.1.18): Glycine max HSP26-A (P32110); Homo sapiens GSTA1 (P08263); Saccharomyces cerevisiae GTO1 (P48239), GTO3 (Q04806); Zea mays GST1 (P12653)
   tRNA dimethylallyltransferase (EC 2.5.1.75): Saccharomyces cerevisiae ECM4 (P36156)
   inhibitors (-): 2,4-Dichlorophenoxyacetate; 2-Naphthoxyacetic acid; CB3GA; Gibberellin A3; Indolebutyric acid; Kinetin; Luteolin; VBAR
15. Oxidized glutathione + Pyrimidodiazepine <-> 2 Reduced glutathione + 6-Pyruvoyltetrahydropterin
16. Oxidized glutathione + [Xanthine dehydrogenase] <-> Reduced glutathione + [Xanthine oxidase]
17. Acetyl-CoA + L-cysteine-S-conjugate <-> Coenzyme A + S-Substituted N-acetyl-L-cysteine
   cysteine-S-conjugate N-acetyltransferase (EC 2.3.1.80): Sus scrofa
18. Acetyl-CoA + R-S-Alanine <-> Coenzyme A + Mercapturonate
19. Glycine + R-S-Alanine <-> R-S-Alanylglycine
20. Reduced glutathione + 1-Fluoro-2,4-dinitrobenzene <-> S-(2,4-Dinitrophenyl)glutathione + HF
   glutathione transferase (EC 2.5.1.18): Anopheles dirus Q9GNE9; Homo sapiens HPGDS (O60760); Rattus norvegicus Hpgds (O35543)
21. Reduced glutathione + 1-Chloro-2,4-dinitrobenzene <-> HCl + S-(2,4-Dinitrophenyl)glutathione
   glutathione transferase (EC 2.5.1.18): Anopheles dirus Q9GNE9; Arabidopsis thaliana GSTF9 (O80852), GSTU20 (Q8L7C9), JAR1 (Q9SKE2); Caenorhabditis elegans gsto-1 (P34345); Drosophila melanogaster GstO1 (Q9VSL6); Gallus gallus P26697, Q08392; Homo sapiens PTGES (O14684), HPGDS (O60760), GSTA1 (P08263), GSTA2 (P09210), GSTP1 (P09211), GSTM1 (P09488), GSTM3 (P21266), GSTM2 (P28161), GSTM5 (P46439), GSTM4 (Q03013); Lucilia cuprina GST1 (P42860); Mus musculus Gstm5 (P48774), Hpgds (Q9JHF7); Ochrobactrum anthropi gst (P81065); Plasmodium falciparum GST (Q8MU52); Rattus norvegicus Hpgds (O35543), Mgst1 (P08011); Saccharomyces cerevisiae GRX2 (P17695), GRX1 (P25373), GTT1 (P40582), GTT2 (Q12390); Salmo salar; Schistosoma japonicum P08515; Sus scrofa GSTP1 (P80031)
   inhibitors (-): Ferriprotoporphyrin IX; Glutathione sulfonate; Glutathionesulfonic acid; S-Hexyl-glutathione; S-o-Iodobenzyl-glutathione
   cofactors: Reduced glutathione
22. H2O + L-alpha-Methyl-gamma-glutamyl-L-alpha-aminobutyrate <-> L-alpha-Aminobutyrate + L-alpha-Methyl glutamate
   gamma-glutamyltransferase (EC 2.3.2.2): Ovis aries
23. L-Methionine + L-alpha-Methyl-gamma-glutamyl-L-alpha-aminobutyrate <-> L-alpha-Aminobutyrate + L-alpha-Methyl-gamma-glutamylmethionine
   gamma-glutamyltransferase (EC 2.3.2.2): Ovis aries
24. ATP + 2 H2O + 5-Oxo-L-proline <-> ADP + Phosphate + L-Glutamate
   5-oxoprolinase (ATP-hydrolysing) (EC 3.5.2.9): Sus scrofa
25. Reduced glutathione <-> L-Cysteinylglycine + 5-Oxoproline
   glutathione-specific gamma-glutamylcyclotransferase (EC 4.3.2.7): Arabidopsis thaliana GGCT2 (Q84MC1), GGCT2 (Q84QC1); Mus musculus Chac1 (Q8R3J5); Saccharomyces cerevisiae GCG1 (P32656)
26. ATP + Reduced glutathione + Spermidine <-> ADP + Phosphate + Glutathionylspermidine
   glutathionylspermidine synthase (EC 6.3.1.8): Crithidia fasciculata GSP (P90518)
   trypanothione synthase (EC 6.3.1.9): Trypanosoma brucei tryS (Q8IEX1)
   inhibitors (-): Reduced trypanothione
27. H2O2 + 2 Reduced glutathione <-> 2 H2O + Oxidized glutathione
   glutathione peroxidase (EC 1.11.1.9): Mus musculus Gpx1 (P11352); Rattus norvegicus Gpx1 (P04041), Gpx4 (P36970); Saccharomyces cerevisiae GRX2 (P17695), GRX1 (P25373)
   enzyme (EC ): Oryza sativa GRXC6 (P55142)
   cofactors: NADPH
28. NADP+ + 2 Reduced glutathione <-> H+ + NADPH + Oxidized glutathione
   glutathione-disulfide reductase (EC 1.8.1.7): Allochromatium vinosum Alvin_1323 (D3RSV1); Bos taurus; Enterococcus faecalis; Escherichia coli gor (P06715); Euglena gracilis; Homo sapiens GSR (P00390); Mus musculus Txnrd3 (Q99MD6); Rattus norvegicus Gsr (P70619); Sus scrofa; Trypanosoma congolense TPR (P13110)
   protein-disulfide reductase (glutathione) (EC 1.8.4.2): Homo sapiens GLRX2 (Q9NS18)
   inhibitors (-): 1-Phenyl-2,5-di(2-pyridyl)-phosphole AuCl
   cofactors: FAD
29. O2 + 2 Reduced glutathione <-> H2O2 + Oxidized glutathione
30. H2O + Reduced glutathione <-> L-Glutamate + L-Cysteinylglycine
   gamma-glutamyltransferase (EC 2.3.2.2): Escherichia coli ggt (P18956)
31. 2 Reduced glutathione + L-Dehydroascorbate <-> L-Ascorbate + Oxidized glutathione
32. 2 Reduced glutathione + Dehydroascorbate <-> L-Ascorbate + Oxidized glutathione
   glutathione dehydrogenase (ascorbate) (EC 1.8.5.1): Arabidopsis thaliana; Caenorhabditis elegans gsto-1 (P34345); Spinacia oleracea Q9T2H6; Sus scrofa
33. Reduced glutathione + L-Amino acid <-> L-Cysteinylglycine + (5-L-Glutamyl)-L-amino acid
34. ATP + Reduced glutathione + Glutathionylspermidine <-> ADP + Phosphate + Reduced trypanothione
   trypanothione synthase (EC 6.3.1.9): Crithidia fasciculata TRS (O60993); Trypanosoma brucei tryS (Q8IEX1)
35. Coenzyme A + Oxidized glutathione <-> Reduced glutathione + CoA-glutathione
36. H2O + R-S-Glutathione <-> L-Glutamate + R-S-Alanylglycine
37. ATP + L-Glutamate + L-Cysteine <-> ADP + Phosphate + gamma-L-Glutamyl-L-cysteine
   glutamate---cysteine ligase (EC 6.3.2.2): Arabidopsis thaliana GSH1 (P46309); Escherichia coli gshA (P0A6W9), gshA (P0A6X0), gshA (Q8X900); Pasteurella multocida gshAB (Q9CM00); Rattus norvegicus Gclc (P19468), Gclm (P48508); Streptococcus agalactiae gshAB (Q8DXM9)
   inhibitors (-): Cystamine; Reduced glutathione; S-Butyl-DL-homocysteine-[S,R]-sulfoximine
   cofactors: Mg2+; Mn2+
38. ATP + 2 H2O + 5-Oxoproline <-> ADP + Phosphate + L-Glutamate
   5-oxoprolinase (ATP-hydrolysing) (EC 3.5.2.9): Saccharomyces cerevisiae OXP1 (P28273)
   cofactors: K+; Mg2+
39. H2O + L-Cysteinylglycine <-> Glycine + L-Cysteine
   leucyl aminopeptidase (EC 3.4.11.1): Arabidopsis thaliana; Bos taurus LAP3 (P00727)
   Dipeptidases (EC 3.4.13): Raphanus sativus; Saccharomyces cerevisiae DUG1 (P43616)
   cytosol nonspecific dipeptidase (EC 3.4.13.18): Homo sapiens CNDP2 (Q96KP4)
   PepB aminopeptidase (EC 3.4.11.23): Escherichia coli pepB (P37095)
   Aminopeptidases (EC 3.4.11): Treponema denticola
   membrane alanyl aminopeptidase (EC 3.4.11.2): Rattus norvegicus Anpep (P15684)
   activators (+): Mn2+
   cofactors: Mn2+; Zn2+
40. H2O + Glutathionylspermidine <-> Reduced glutathione + Spermidine
   glutathionylspermidine amidase (EC 3.5.1.78): Trypanosoma brucei tryS (Q8IEX1)
41. L-Ascorbate + H2O2 <-> 2 H2O + Dehydroascorbate
   peroxidase (EC 1.11.1.7): Euphorbia characias Q6PQF2
   L-ascorbate peroxidase (EC 1.11.1.11): Pisum sativum APX1 (P48534)
   inhibitors (-): Ca2+
42. L-Ascorbate + H2O2 <-> 2 H2O + L-Dehydroascorbate
   L-ascorbate peroxidase (EC 1.11.1.11): Lactuca sativa; Oryza sativa APX1 (Q10N21), APX2 (Q9FE01); Spinacia oleracea
43. (5-L-Glutamyl)-L-amino acid <-> L-Amino acid + 5-Oxoproline
44. NADP+ + Reduced trypanothione <-> H+ + NADPH + Oxidized trypanothione
   trypanothione-disulfide reductase (EC 1.8.1.12): Trypanosoma congolense TPR (P13110)
45. ATP + Glycine + gamma-L-Glutamyl-L-cysteine <-> ADP + Phosphate + Reduced glutathione
   glutathione synthase (EC 6.3.2.3): Pasteurella multocida gshAB (Q9CM00); Streptococcus agalactiae gshAB (Q8DXM9)
46. NADP+ + 2 gamma-L-Glutamyl-L-cysteine <-> H+ + NADPH + Bis-gamma-glutamylcystine
47. gamma-L-Glutamyl-L-cysteine <-> L-Cysteine + 5-Oxoproline